Reaction: S-Adenosyl-L-methionine + 3',4',5,7-Tetrahydroxy-3-methoxyflavone <-> S-Adenosyl-L-homocysteine + 3',4',5-Trihydroxy-3,7-dimethoxyflavone (SABIO-RK)